# Orsellinic acid synthase armB (gene ARMB, UniProt A0A2H3CTK0, HMDBP12734); also called OAS, Melledonol synthase, Melleolides biosynthesis cluster protein armB, Non-reducing polyketide synthase ArmB

Organism: Armillaria gallica
EC: 2.3.1.-
Specific function: Non-reducing polyketide synthase, part of the gene cluster that mediates the biosynthesis of melleolides, a range of antifungal and phytotoxic polyketide derivatives composed of an orsellinic acid (OA) moiety esterified to various sesquiterpene alcohols (By similarity). The first step in melleolides biosynthesis is performed by the delta(6)-protoilludene synthase PRO1 which catalyzes the cyclization of farnesyl diphosphate to protoilludene (PubMed:21148562). The orsellinic acid synthase armB produces OA by condensing acetyl-CoA with 3 malonyl-CoA units in a three-round chain elongation reaction folowed by a C2-C7 ring closure (By similarity). ArmB further catalyzes the trans-esterification of OA to the various sesquiterpene alcohols resulting from the hydroxylation of protoilludene (By similarity). The melleolides cluster also includes 5 cytochrome P450 monooxygenases, 4 NAD(+)-dependent oxidoreductases, one flavin-dependent oxidoreductase, and one O-methyltransferase (By similarity). The cytochrome P450 monooxygenases may be involved in protoilludene hydroxylation to elaborate melleolides with multiple alcohol groups, such as melleolide D, which carries alcohol functionalities at C-4, C-5, C-10, and C-13 (By similarity). The role of the NAD(+)-dependent enzymes remains unknown (By similarity). Numerous melleolides, including arnamial, show 5'-O-methylation of the aromatic moiety which may be catalyzed by the methyltransferase encoded in the cluster (By similarity). The flavin-dependent oxidoreductase might represent the dehydrogenase yielding the aldehyde in position 1 of arnamial and other melleolides (By similarity). Finally, several halogenase localized outside of the cluster (armH1 to armH5), are able to catalyze the transfer of a single chlorine atom to the melleolide backbone, resulting in a 6'-chloromelleolide product (By similarity).
Domains: Acyl_transf_1 (PF00698), ketoacyl-synt (PF00109), Ketoacyl-synt_C (PF02801), PP-binding (PF00550), Thioesterase (PF00975), PS-DH (PF14765), SAT (PF16073)

## Associated metabolites
Chlorine atom

## Gene Ontology
Biological process: fatty acid biosynthetic process; pathogenesis
Molecular function: 3-oxoacyl-[acyl-carrier-protein] synthase activity; phosphopantetheine binding

## References
PMID 29085064, PMID 21376582, PMID 23864890, PMID 26952552, PMID 27592257, PMID 31488037, PMID 21148562, PMID 25746621, PMID 30963893, PMID 31746694